ahrC regulon
Bacillus subtilis 168, SubtiWiki

transcriptional regulator (ArgR family)

Function: transcriptional regulator of arginine metabolic genes
Locus: BSU_24250

Activated targets (7):
- rocG (BSU_37790), glutamate dehydrogenase
Operon rocD-rocE-rocF
  - rocD (BSU_40340), ornithine transaminase
  - rocE (BSU_40330), amino acid permease
  - rocF (BSU_40320), arginase
Operon rocA-rocB-rocC
  - rocA (BSU_37780), 3-hydroxy-1-pyrroline-5-carboxylate dehydrogenase
  - rocB (BSU_37770), N-carbamoyl-L-ornithine hydrolase
  - rocC (BSU_37760), major transporter for arginine

Repressed targets (9):
Operon argC-argJ-argB-argD-carA-carB-argF
  - argC (BSU_11190), N-acetyl-g-glutamyl-phosphate reductase
  - argJ (BSU_11200), N-acetylglutamate synthase
  - argB (BSU_11210), N-acetylglutamate 5-phosphotransferase (a.k.a. acetylglutamate kinase)
  - argD (BSU_11220), acetylornithine transaminase
  - carA (BSU_11230), carbamoyl-P transferase (arginine) (subunit A)
  - carB (BSU_11240), carbamoyl-P transferase (arginine) (subunit B)
  - argF (BSU_11250), ornithine carbamoyltransferase
Operon argG-argH
  - argG (BSU_29450), argininosuccinate synthase, reversible
  - argH (BSU_29440), argininosuccinate lyase
